Caption: . Proposed signaling pathway.
Paper: The epinephrine-induced PGE2 reduces Na+/K+ ATPase activity in Caco-2 cells via PKC, NF-κB and NO. Layla El Moussawi, et al. PLoS One. 2019;14(8):e0220987. PMC6687175, F8
Pathway figure: Epinephrine-induced PGE2 reduces Na+/K+ ATPase activity in Caco-2 cells via PKC, NFKB and NO
